MNXR170240: reaction in the MetaNetX namespace

Reaction: CDP-choline + 1,2-dioctanoyl-sn-glycerol = CMP + H(+) + 1,2-dioctanoyl-sn-glycero-3-phosphocholine
Mass and charge balanced.
Compounds:
- CDP-choline (MNXM1103046; chebi:58779), C14H25N4O11P2, charge -1, SMILES C[N+](C)(C)CCOP(=O)([O-])OP(=O)([O-])OC[C@H]1O[C@@H](N2C=CC(N)=NC2=O)[C@H](O)[C@@H]1O
- 1,2-dioctanoyl-sn-glycerol (MNXM13828; chebi:76979), C19H36O5, charge 0, SMILES CCCCCCCC(=O)OC[C@H](CO)OC(=O)CCCCCCC
- CMP (MNXM1103302; chebi:60377), C9H12N3O8P, charge -2, SMILES NC1=NC(=O)N([C@@H]2O[C@H](COP(=O)([O-])[O-])[C@@H](O)[C@H]2O)C=C1
- H(+) (MNXM1; mnx:PROTON), H, charge 1, SMILES [H+]
- 1,2-dioctanoyl-sn-glycero-3-phosphocholine (MNXM70754; chebi:78228), C24H48NO8P, charge 0, SMILES CCCCCCCC(=O)OC[C@H](COP(=O)([O-])OCC[N+](C)(C)C)OC(=O)CCCCCCC

The same reaction in each source database:
- Rhea 54232: 1,2-dioctanoyl-sn-glycerol + CDP-choline = 1,2-dioctanoyl-sn-glycero-3-phosphocholine + CMP + H(+)
